Tubulin beta-6 chain (gene TUBB6, UniProt Q9BUF5, HMDBP08049, locus 18p11.21)

Organism: Homo sapiens
Location: Cytoplasmic
General function: Involved in structural molecule activity
Specific function: Tubulin is the major constituent of microtubules. It binds two moles of GTP, one at an exchangeable site on the beta chain and one at a non-exchangeable site on the alpha-chain
Domains: Tubulin (PF00091), Tubulin_C (PF03953)

Associated metabolites:
Calcium; Guanosine triphosphate

Gene Ontology:
Component: microtubule; macromolecular complex; protein complex
Function: guanyl nucleotide binding; gtpase activity; structural molecule activity; gtp binding; guanyl ribonucleotide binding; binding; nucleoside-triphosphatase activity; purine nucleotide binding; pyrophosphatase activity; hydrolase activity, acting on acid anhydrides, in phosphorus-containing anhydrides; hydrolase activity, acting on acid anhydrides; hydrolase activity; catalytic activity; nucleotide binding
Process: protein complex assembly; cellular process; cellular component organization or biogenesis; cellular component organization; cellular component assembly; macromolecular complex assembly; cellular protein complex assembly; microtubule-based process; microtubule-based movement; protein polymerization

References:
PMID 14702039, PMID 15489334, PMID 17525332, PMID 19524510